urease
Rhea reaction RHEA:20557 (part 2 of 2)

Enzyme classification: EC 3.5.1.5, urease
Equation: urea + 2 H2O + H(+) = hydrogencarbonate + 2 NH4(+)
Participants:
- urea: CHEBI:16199; formula CH4N2O, charge 0; SMILES NC(N)=O
- H(+) [hydron]: CHEBI:15378; formula H, charge 1; SMILES [H+]
- 2 x H2O [water]: CHEBI:15377; formula H2O, charge 0; SMILES O
- hydrogencarbonate: CHEBI:17544; formula CHO3, charge -1; SMILES O=C([O-])O
- 2 x NH4(+) [ammonium]: CHEBI:28938; formula H4N, charge 1; SMILES [NH4+]
Reaction SMILES (left to right): NC(N)=O.[H]O[H].[H]O[H].[H+]>>O=C([O-])O.[H][N+]([H])([H])[H].[H][N+]([H])([H])[H]
Status: approved, chemically balanced.
Gene Ontology function: GO:0009039 urease activity
Cross-references: M-CSA M0087; MetaCyc UREASE-RXN; KEGG R00131
Comment: Multi-step reaction: RHEA:25345 and RHEA:57716

- Microcystis aeruginosa (strain NIES-843 / IAM M-2473): ureC, Urease subunit alpha (B0JKA1; by sequence model); ureA, Urease subunit gamma (B0JTP1; by sequence model); ureB, Urease subunit beta (B0JTP2; by sequence model)
- Morganella morganii (Proteus morganii): ureC, Urease subunit alpha (P17337); ureB, Urease subunit beta (P17338); ureA, Urease subunit gamma (P17339)
- Mycobacterium bovis (strain ATCC BAA-935 / AF2122/97): ureC, Urease subunit alpha (P0A661; by sequence model); ureB, Urease subunit beta (P0A663; by sequence model); ureA, Urease subunit gamma (P0A677; by sequence model)
- Mycobacterium bovis (strain BCG / Pasteur 1173P2): ureA, Urease subunit gamma (A1KJR0; by sequence model); ureB, Urease subunit beta (A1KJR1; by sequence model); ureC, Urease subunit alpha (A1KJR2; by sequence model)
- Mycobacterium bovis (strain BCG / Tokyo 172 / ATCC 35737 / TMC 1019): ureA, Urease subunit gamma (C1APC5; by sequence model); ureB, Urease subunit beta (C1APC6; by sequence model); ureC, Urease subunit alpha (C1APC7; by sequence model)
- Mycobacterium marinum (strain ATCC BAA-535 / M): ureB, Urease subunit beta (B2HSZ1; by sequence model); ureC, Urease subunit alpha (B2HSZ2; by sequence model)
- Mycobacterium sp. (strain JLS): ureC, Urease subunit alpha (A3Q0D5; by sequence model); ureB, Urease subunit beta (A3Q0D6; by sequence model); ureA, Urease subunit gamma (A3Q0D7; by sequence model)
- Mycobacterium sp. (strain KMS): ureC, Urease subunit alpha (A1UGT5; by sequence model); ureB, Urease subunit beta (A1UGT6; by sequence model); ureA, Urease subunit gamma (A1UGT7; by sequence model)
- Mycobacterium sp. (strain MCS): ureA, Urease subunit gamma (Q1B870; by sequence model); ureB, Urease subunit beta (Q1B871; by sequence model); ureC, Urease subunit alpha (Q1B872; by sequence model)
- Mycobacterium tuberculosis (strain ATCC 25177 / H37Ra): ureA, Urease subunit gamma (A5U3L5; by sequence model); ureB, Urease subunit beta (A5U3L6; by sequence model); ureC, Urease subunit alpha (A5U3L7; by sequence model)
- Mycobacterium tuberculosis (strain CDC 1551 / Oshkosh): ureA, Urease subunit gamma (P9WFE6; by sequence model); ureB, Urease subunit beta (P9WFE8; by sequence model); ureC, Urease subunit alpha (P9WFF0; by sequence model)
- Mycobacterium ulcerans (strain Agy99): ureC, Urease subunit alpha (A0PSG2; by sequence model); ureB, Urease subunit beta (A0PSG3; by sequence model); ureA, Urease subunit gamma (A0PSG4; by sequence model)
- Mycobacteroides abscessus (strain ATCC 19977 / DSM 44196 / CCUG 20993 / CIP 104536 / JCM 13569 / NCTC 13031 / TMC 1543 / L948) (Mycobacterium abscessus): ureA, Urease subunit gamma (B1MB83; by sequence model); ureC, Urease subunit alpha (B1MB85; by sequence model)
- Mycolicibacterium gilvum (strain PYR-GCK) (Mycobacterium gilvum (strain PYR-GCK)): ureA, Urease subunit gamma (A4TAD3; by sequence model)
- Mycolicibacterium smegmatis (strain ATCC 700084 / mc(2)155) (Mycobacterium smegmatis): ureC, Urease subunit alpha (A0QYE0; by sequence model); ureA, Urease subunit gamma (A0QYE2; by sequence model)
- Mycolicibacterium vanbaalenii (strain DSM 7251 / JCM 13017 / BCRC 16820 / KCTC 9966 / NRRL B-24157 / PYR-1) (Mycobacterium vanbaalenii): ureC, Urease subunit alpha (A1T9N4; by sequence model); ureB, Urease subunit beta (A1T9N5; by sequence model); ureA, Urease subunit gamma (A1T9N6; by sequence model)
- Natronomonas pharaonis (strain ATCC 35678 / DSM 2160 / CIP 103997 / JCM 8858 / NBRC 14720 / NCIMB 2260 / Gabara) (Halobacterium pharaonis): ureA, Urease subunit gamma (Q3IRZ4; by sequence model); ureC, Urease subunit alpha (Q3IRZ5; by sequence model); ureB, Urease subunit beta (Q3IRZ6; by sequence model)
- Nitrosococcus oceani (strain ATCC 19707 / BCRC 17464 / JCM 30415 / NCIMB 11848 / C-107): ureA, Urease subunit gamma (Q3J768; by sequence model); ureB, Urease subunit beta (Q3J769; by sequence model); ureC, Urease subunit alpha (Q3J770; by sequence model)
- Nitrosospira multiformis (strain ATCC 25196 / NCIMB 11849 / C 71): ureC, Urease subunit alpha (Q2Y9M7; by sequence model); ureB, Urease subunit beta (Q2Y9M8; by sequence model); ureA, Urease subunit gamma (Q2Y9M9; by sequence model)
- Nocardia farcinica (strain IFM 10152): ureC, Urease subunit alpha (Q5YWR8; by sequence model); ureB, Urease subunit beta (Q5YWR9; by sequence model); ureA, Urease subunit gamma (Q5YWS0; by sequence model)
- Nostoc punctiforme (strain ATCC 29133 / PCC 73102): ureA, Urease subunit gamma (B2IT64; by sequence model); ureB, Urease subunit beta (B2IT65; by sequence model); ureC, Urease subunit alpha (B2IT66; by sequence model)
- Nostoc sp. (strain PCC 7120 / SAG 25.82 / UTEX 2576): ureC, Urease subunit alpha (Q8YQZ0; by sequence model); ureB, Urease subunit beta (Q8YQZ2; by sequence model); ureA, Urease subunit gamma (Q8YQZ3; by sequence model)
- Opitutus terrae (strain DSM 11246 / JCM 15787 / PB90-1): ureC, Urease subunit alpha (B1ZP06; by sequence model); ureB, Urease subunit beta (B1ZP07; by sequence model); ureA, Urease subunit gamma (B1ZP08; by sequence model)
- Oryza sativa subsp. japonica (Rice): Os12g0234800, Urease (B9GCH9; by sequence model)
- Paenarthrobacter aurescens (strain TC1): ureA, Urease subunit gamma (A1R1C3; by sequence model); ureB, Urease subunit beta (A1R1C4; by sequence model); ureC, Urease subunit alpha (A1R1C5; by sequence model)
- Paraburkholderia phymatum (strain DSM 17167 / CIP 108236 / LMG 21445 / STM815) (Burkholderia phymatum): ureA, Urease subunit gamma (B2JF65; by sequence model); ureB, Urease subunit beta (B2JF66; by sequence model)
- Paraburkholderia phytofirmans (strain DSM 17436 / LMG 22146 / PsJN) (Burkholderia phytofirmans): ureB, Urease subunit beta (B2T0P6; by sequence model); ureA, Urease subunit gamma (B2T0P7; by sequence model)
- Paraburkholderia xenovorans (strain LB400): ureA, Urease subunit gamma (Q144E2; by sequence model); ureB, Urease subunit beta (Q144E3; by sequence model)
- Paracidovorax citrulli (strain AAC00-1) (Acidovorax citrulli): ureA, Urease subunit gamma (A1TSZ3; by sequence model); ureB, Urease subunit beta (A1TSZ5; by sequence model); ureC, Urease subunit alpha (A1TSZ6; by sequence model)
- Paracoccus denitrificans (strain Pd 1222): ureC, Urease subunit alpha (A1B1B9; by sequence model); ureA, Urease subunit gamma (A1B1C2; by sequence model)
- Parafrankia sp. (strain EAN1pec): ureC, Urease subunit alpha (A8L7B0; by sequence model)
- Parasynechococcus marenigrum (strain WH8102): ureC, Urease subunit alpha (Q7U3I3; by sequence model); ureB, Urease subunit beta (Q7U3I4; by sequence model); ureA, Urease subunit gamma (Q7U3I5; by sequence model)
- Photobacterium damselae subsp. damselae (Listonella damsela): ureC, Urease subunit alpha (P50046; by sequence model)
- Photorhabdus laumondii subsp. laumondii (strain DSM 15139 / CIP 105565 / TT01) (Photorhabdus luminescens subsp. laumondii): ureC, Urease subunit alpha (Q7N4Y7; by sequence model); ureB, Urease subunit beta (Q7N4Y8; by sequence model); ureA, Urease subunit gamma (Q7N4Y9; by sequence model)
- Picosynechococcus sp. (strain ATCC 27264 / PCC 7002 / PR-6) (Agmenellum quadruplicatum): ureA, Urease subunit gamma (B1XLM3; by sequence model)
- Polaromonas naphthalenivorans (strain CJ2): ureC, Urease subunit alpha (A1VKW3; by sequence model); ureB, Urease subunit beta (A1VKW4; by sequence model); ureA, Urease subunit gamma (A1VKW6; by sequence model)
- Polaromonas sp. (strain JS666 / ATCC BAA-500): ureA, Urease subunit gamma (Q12DU1; by sequence model); ureB, Urease subunit beta (Q12DU2; by sequence model); ureC, Urease subunit alpha (Q12DU3; by sequence model)
- Polynucleobacter asymbioticus (strain DSM 18221 / CIP 109841 / QLW-P1DMWA-1) (Polynucleobacter necessarius subsp. asymbioticus): ureC, Urease subunit alpha (A4SY44; by sequence model); ureA, Urease subunit gamma (A4SY47; by sequence model)
- Prochlorococcus marinus (strain AS9601): ureA, Urease subunit gamma (A2BQW6; by sequence model); ureB, Urease subunit beta (A2BQW7; by sequence model); ureC, Urease subunit alpha (A2BQW8; by sequence model)
- Prochlorococcus marinus (strain MIT 9215): ureA, Urease subunit gamma (A8G4K7; by sequence model); ureB, Urease subunit beta (A8G4K8; by sequence model); ureC, Urease subunit alpha (A8G4K9; by sequence model)
- Prochlorococcus marinus (strain MIT 9301): ureA, Urease subunit gamma (A3PCN9; by sequence model); ureB, Urease subunit beta (A3PCP0; by sequence model); ureC, Urease subunit alpha (A3PCP1; by sequence model)
- Prochlorococcus marinus (strain MIT 9303): ureA, Urease subunit gamma (A2CDZ9; by sequence model); ureB, Urease subunit beta (A2CE00; by sequence model); ureC, Urease subunit alpha (A2CE01; by sequence model)
- Prochlorococcus marinus (strain MIT 9312): ureC, Urease subunit alpha (Q31B49; by sequence model); ureB, Urease subunit beta (Q31B50; by sequence model); ureA, Urease subunit gamma (Q31B51; by sequence model)
- Prochlorococcus marinus (strain MIT 9313): ureC, Urease subunit alpha (Q7V3V2; by sequence model); ureB, Urease subunit beta (Q7V3V3; by sequence model); ureA, Urease subunit gamma (Q7V3V4; by sequence model)
- Prochlorococcus marinus (strain NATL1A): ureA, Urease subunit gamma (A2C4S0; by sequence model); ureB, Urease subunit beta (A2C4S1; by sequence model); ureC, Urease subunit alpha (A2C4S2; by sequence model)
- Prochlorococcus marinus (strain NATL2A): ureC, Urease subunit alpha (Q46IY3; by sequence model); ureB, Urease subunit beta (Q46IY4; by sequence model); ureA, Urease subunit gamma (Q46IY5; by sequence model)
- Prochlorococcus marinus subsp. pastoris (strain CCMP1986 / NIES-2087 / MED4): ureA, Urease subunit gamma (Q7V1B4; by sequence model); ureB, Urease subunit beta (Q7V1B5; by sequence model); ureC, Urease subunit alpha (Q7V1B6; by sequence model)
- Proteus hauseri: ureC, Urease subunit alpha (P16122; by sequence model); ureB, Urease subunit beta (P16123; by sequence model); ureA, Urease subunit gamma (P16124; by sequence model)
- Pseudarthrobacter chlorophenolicus (strain ATCC 700700 / DSM 12829 / CIP 107037 / JCM 12360 / KCTC 9906 / NCIMB 13794 / A6) (Arthrobacter chlorophenolicus): ureA, Urease subunit gamma (B8HA05; by sequence model); ureB, Urease subunit beta (B8HA06; by sequence model); ureC, Urease subunit alpha (B8HA07; by sequence model)
- Pseudoalteromonas translucida (strain TAC 125): ureC, Urease subunit alpha (Q3IH68; by sequence model); ureB, Urease subunit beta (Q3IH69; by sequence model); ureA, Urease subunit gamma (Q3IH70; by sequence model)
- Pseudomonas aeruginosa (strain ATCC 15692 / DSM 22644 / CIP 104116 / JCM 14847 / LMG 12228 / 1C / PRS 101 / PAO1): ureC, Urease subunit alpha (Q9HUU5; by sequence model); ureB, Urease subunit beta (Q9HUU6; by sequence model); ureA, Urease subunit gamma (Q9HUU8; by sequence model)
- Pseudomonas aeruginosa (strain LESB58): ureA, Urease subunit gamma (B7V1S8; by sequence model); ureB, Urease subunit beta (B7V1T0; by sequence model)
- Pseudomonas aeruginosa (strain UCBPP-PA14): ureB, Urease subunit beta (Q02FF2; by sequence model); ureA, Urease subunit gamma (Q02FF4; by sequence model)
- Pseudomonas entomophila (strain DSM 28517 / CCUG 61470 / CECT 7985 / L48): ureC, Urease subunit alpha (Q1IBP0; by sequence model); ureB, Urease subunit beta (Q1IBP1; by sequence model); ureA, Urease subunit gamma (Q1IBP2; by sequence model)
- Pseudomonas fluorescens (strain ATCC BAA-477 / NRRL B-23932 / Pf-5): ureA, Urease subunit gamma (Q4KJ06; by sequence model); ureB, Urease subunit beta (Q4KJ09; by sequence model); ureC, Urease subunit alpha (Q4KJ10; by sequence model)
- Pseudomonas fluorescens (strain Pf0-1): ureA, Urease subunit gamma (Q3KIS8; by sequence model); ureB, Urease subunit beta (Q3KIT1; by sequence model); ureC, Urease subunit alpha (Q3KIT2; by sequence model)
- Pseudomonas fluorescens (strain SBW25): ureB, Urease subunit beta (C3K5A2; by sequence model); ureA, Urease subunit gamma (C3K5A5; by sequence model)
- Pseudomonas paraeruginosa (strain DSM 24068 / PA7) (Pseudomonas aeruginosa (strain PA7)): ureA, Urease subunit gamma (A6VCX2; by sequence model); ureB, Urease subunit beta (A6VCX4; by sequence model)
- Pseudomonas putida (strain ATCC 47054 / DSM 6125 / CFBP 8728 / NCIMB 11950 / KT2440): ureC, Urease subunit alpha (Q88J04; by sequence model); ureB, Urease subunit beta (Q88J05; by sequence model); ureA, Urease subunit gamma (Q88J06; by sequence model)
- Pseudomonas putida (strain ATCC 700007 / DSM 6899 / JCM 31910 / BCRC 17059 / LMG 24140 / F1): ureC, Urease subunit alpha (A5W4B6; by sequence model); ureA, Urease subunit gamma (A5W4B8; by sequence model)
- Pseudomonas putida (strain GB-1): ureC, Urease subunit alpha (B0KUZ7; by sequence model); ureB, Urease subunit beta (B0KUZ8; by sequence model); ureA, Urease subunit gamma (B0KUZ9; by sequence model)
- Pseudomonas putida (strain W619): ureA, Urease subunit gamma (B1J813; by sequence model); ureB, Urease subunit beta (B1J814; by sequence model); ureC, Urease subunit alpha (B1J815; by sequence model)
- Pseudomonas savastanoi pv. phaseolicola (strain 1448A / Race 6) (Pseudomonas syringae pv. phaseolicola (strain 1448A / Race 6)): ureC, Urease subunit alpha (Q48DE6; by sequence model); ureB, Urease subunit beta (Q48DE7; by sequence model); ureA, Urease subunit gamma (Q48DF0; by sequence model)
- Pseudomonas syringae pv. syringae (strain B728a): ureC2, Urease subunit alpha 2 (Q4ZN06; by sequence model); ureB, Urease subunit beta (Q4ZN07; by sequence model); ureA, Urease subunit gamma (Q4ZN10; by sequence model); ureAB, Urease subunit gamma/beta (Q4ZUD1; by sequence model); ureC1, Urease subunit alpha 1 (Q4ZUD2; by sequence model)
- Pseudomonas syringae pv. tomato (strain ATCC BAA-871 / DC3000): ureC, Urease subunit alpha (Q87VP0; by sequence model); ureB, Urease subunit beta (Q87VP1; by sequence model); ureA, Urease subunit gamma (Q87VP4; by sequence model); ureAB, Urease subunit gamma/beta (Q883F3; by sequence model)
- Psychrobacter cryohalolentis (strain ATCC BAA-1226 / DSM 17306 / VKM B-2378 / K5): ureA2, Urease subunit gamma 2 (Q1QC34; by sequence model); ureC2, Urease subunit alpha 2 (Q1QC36; by sequence model); ureC1, Urease subunit alpha 1 (Q1QCE0; by sequence model); ureB, Urease subunit beta (Q1QCE1; by sequence model); ureA1, Urease subunit gamma 1 (Q1QCE2; by sequence model)
- Psychromonas ingrahamii (strain DSM 17664 / CCUG 51855 / 37): ureA, Urease subunit gamma (A1SYX9; by sequence model); ureB, Urease subunit beta (A1SYY0; by sequence model); ureC, Urease subunit alpha (A1SYY1; by sequence model)
- Ralstonia nicotianae (strain ATCC BAA-1114 / GMI1000) (Ralstonia solanacearum): ureA, Urease subunit gamma (Q8XXS8; by sequence model); ureB, Urease subunit beta (Q8XXT0; by sequence model); ureC, Urease subunit alpha (Q8XXT1; by sequence model)
- Ralstonia pickettii (strain 12J): ureB, Urease subunit beta (B2U7N2; by sequence model); ureA, Urease subunit gamma (B2U7N4; by sequence model)
- Rhizobium etli (strain ATCC 51251 / DSM 11541 / JCM 21823 / NBRC 15573 / CFN 42): ureA, Urease subunit gamma (Q2K512; by sequence model); ureB, Urease subunit beta (Q2K514; by sequence model); ureC, Urease subunit alpha (Q2K517; by sequence model)
- Rhizobium etli (strain CIAT 652): ureC, Urease subunit alpha (B3PXB3; by sequence model); ureB, Urease subunit beta (B3PXB6; by sequence model); ureA, Urease subunit gamma (B3PXB8; by sequence model)
- Rhizobium johnstonii (strain DSM 114642 / LMG 32736 / 3841) (Rhizobium leguminosarum bv. viciae): ureA, Urease subunit gamma (Q1MCV5; by sequence model); ureB, Urease subunit beta (Q1MCV6; by sequence model); ureC, Urease subunit alpha (Q1MCV9; by sequence model)
- Rhizobium leguminosarum bv. trifolii (strain WSM2304): ureC, Urease subunit alpha (B5ZMP0; by sequence model); ureB, Urease subunit beta (B5ZMP3; by sequence model); ureA, Urease subunit gamma (B5ZMP5; by sequence model)
- Rhizobium leguminosarum bv. viciae: ureA, Urease subunit gamma (Q8RPY7; by sequence model)
- Rhizobium meliloti (strain 1021) (Ensifer meliloti) (Sinorhizobium meliloti): ureC, Urease subunit alpha (P42885; by sequence model); ureB, Urease subunit beta (P42886; by sequence model); ureA, Urease subunit gamma (P42887; by sequence model)
- Rhizobium rhizogenes (strain K84 / ATCC BAA-868) (Agrobacterium radiobacter): ureC, Urease subunit alpha (B9J8M3; by sequence model); ureB, Urease subunit beta (B9J8M5; by sequence model); ureA, Urease subunit gamma (B9J8M6; by sequence model)
- Rhodobacter capsulatus (Rhodopseudomonas capsulata): ureA, Urease subunit gamma (Q9AQT6; by sequence model)
- Rhodococcus jostii (strain RHA1): ureC, Urease subunit alpha (Q0S4S7; by sequence model); ureB, Urease subunit beta (Q0S4S8; by sequence model); ureA, Urease subunit gamma (Q0S4S9; by sequence model)
- Rhodococcus opacus (strain B4): ureA, Urease subunit gamma (C1AXZ0; by sequence model); ureB, Urease subunit beta (C1AXZ1; by sequence model); ureC, Urease subunit alpha (C1AXZ2; by sequence model)
- Rhodopseudomonas palustris (strain ATCC BAA-98 / CGA009): ureA, Urease subunit gamma (Q6N3N0; by sequence model); ureB, Urease subunit beta (Q6N3N1; by sequence model); ureC, Urease subunit alpha (Q6N3N3; by sequence model)
- Rhodopseudomonas palustris (strain BisA53): ureA, Urease subunit gamma (Q07K70; by sequence model); ureB, Urease subunit beta (Q07K71; by sequence model); ureC, Urease subunit alpha (Q07K73; by sequence model)
- Rhodopseudomonas palustris (strain BisB18): ureA, Urease subunit gamma (Q210F5; by sequence model); ureB, Urease subunit beta (Q210F6; by sequence model); ureC, Urease subunit alpha (Q210F9; by sequence model)
- Rhodopseudomonas palustris (strain BisB5): ureA, Urease subunit gamma (Q133L2; by sequence model); ureB, Urease subunit beta (Q133L3; by sequence model); ureC, Urease subunit alpha (Q133L6; by sequence model)
- Rhodopseudomonas palustris (strain HaA2): ureC, Urease subunit alpha (Q2IZ49; by sequence model); ureB, Urease subunit beta (Q2IZ51; by sequence model); ureA, Urease subunit gamma (Q2IZ52; by sequence model)
- Rhodopseudomonas palustris (strain TIE-1): ureC, Urease subunit alpha (B3QGK1; by sequence model); ureB, Urease subunit beta (B3QGK3; by sequence model); ureA, Urease subunit gamma (B3QGK4; by sequence model)
- Roseobacter denitrificans (strain ATCC 33942 / OCh 114) (Erythrobacter sp. (strain OCh 114)) (Roseobacter denitrificans): ureC, Urease subunit alpha (Q161S8; by sequence model); ureB, Urease subunit beta (Q161T1; by sequence model); ureA, Urease subunit gamma (Q161T2; by sequence model)
- Ruegeria pomeroyi (strain ATCC 700808 / DSM 15171 / DSS-3) (Silicibacter pomeroyi): ureC, Urease subunit alpha (Q5LSQ2; by sequence model); ureB, Urease subunit beta (Q5LSQ3; by sequence model); ureA, Urease subunit gamma (Q5LSQ4; by sequence model)
- Ruegeria sp. (strain TM1040) (Silicibacter sp.): ureA, Urease subunit gamma (Q1GJP6; by sequence model); ureB, Urease subunit beta (Q1GJP7; by sequence model); ureC, Urease subunit alpha (Q1GJP8; by sequence model)
- Saccharophagus degradans (strain 2-40 / ATCC 43961 / DSM 17024): ureC, Urease subunit alpha (Q21P94; by sequence model); ureB, Urease subunit beta (Q21P95; by sequence model); ureA, Urease subunit gamma (Q21P96; by sequence model)
- Saccharopolyspora erythraea (strain ATCC 11635 / DSM 40517 / JCM 4748 / NBRC 13426 / NCIMB 8594 / NRRL 2338): ureA, Urease subunit gamma (A4F7F5; by sequence model); ureB, Urease subunit beta (A4F7F6; by sequence model)
- Shewanella halifaxensis (strain HAW-EB4): ureA, Urease subunit gamma (B0TT69; by sequence model); ureB, Urease subunit beta (B0TT70; by sequence model); ureC, Urease subunit alpha (B0TT71; by sequence model)
- Sinorhizobium fredii (strain NBRC 101917 / NGR234): ureC, Urease subunit alpha (C3MGI5; by sequence model); ureB, Urease subunit beta (C3MGX4; by sequence model); ureA, Urease subunit gamma (C3MGX6; by sequence model)
- Sinorhizobium medicae (strain WSM419) (Ensifer medicae): ureC, Urease subunit alpha (A6UC35; by sequence model); ureB, Urease subunit beta (A6UC38; by sequence model); ureA, Urease subunit gamma (A6UC40; by sequence model)
- Sorangium cellulosum (strain So ce56) (Polyangium cellulosum (strain So ce56)): ureC, Urease subunit alpha (A9GP84; by sequence model)
- Staphylococcus aureus (strain COL): ureC, Urease subunit alpha (Q5HDR8; by sequence model); ureB, Urease subunit beta (Q5HDR9; by sequence model); ureA, Urease subunit gamma (Q5HDS0; by sequence model)
- Staphylococcus aureus (strain JH1): ureA, Urease subunit gamma (A6U412; by sequence model); ureB, Urease subunit beta (A6U413; by sequence model); ureC, Urease subunit alpha (A6U414; by sequence model)
- Staphylococcus aureus (strain JH9): ureA, Urease subunit gamma (A5IV69; by sequence model); ureB, Urease subunit beta (A5IV70; by sequence model); ureC, Urease subunit alpha (A5IV71; by sequence model)
- Staphylococcus aureus (strain MRSA252): ureC, Urease subunit alpha (Q6GEE4; by sequence model); ureB, Urease subunit beta (Q6GEE5; by sequence model); ureA, Urease subunit gamma (Q6GEE6; by sequence model)
- Staphylococcus aureus (strain MSSA476): ureC, Urease subunit alpha (Q6G732; by sequence model); ureB, Urease subunit beta (Q6G733; by sequence model); ureA, Urease subunit gamma (Q6G734; by sequence model)
- Staphylococcus aureus (strain MW2): ureC, Urease subunit alpha (P67405; by sequence model); ureA, Urease subunit gamma (P67720; by sequence model); ureB, Urease subunit beta (Q8NV90; by sequence model)
- Staphylococcus aureus (strain Mu3 / ATCC 700698): ureA, Urease subunit gamma (A7X5L9; by sequence model); ureB, Urease subunit beta (A7X5M0; by sequence model); ureC, Urease subunit alpha (A7X5M3; by sequence model)
- Staphylococcus aureus (strain Mu50 / ATCC 700699): ureC, Urease subunit alpha (P67403; by sequence model); ureB, Urease subunit beta (P67406; by sequence model); ureA, Urease subunit gamma (P67718; by sequence model)
- Staphylococcus aureus (strain N315): ureC, Urease subunit alpha (P67404; by sequence model); ureB, Urease subunit beta (P67407; by sequence model); ureA, Urease subunit gamma (P67719; by sequence model)
- Staphylococcus aureus (strain NCTC 8325 / PS 47): ureA, Urease subunit gamma (Q2FVW5; by sequence model); ureC, Urease subunit alpha (Q2G2K5; by sequence model); ureB, Urease subunit beta (Q2G2K6; by sequence model)
- Staphylococcus aureus (strain Newman): ureA, Urease subunit gamma (A6QJC8; by sequence model); ureB, Urease subunit beta (A6QJC9; by sequence model); ureC, Urease subunit alpha (A6QJD0; by sequence model)
- Staphylococcus aureus (strain USA300 / TCH1516): ureA, Urease subunit gamma (A8Z385; by sequence model); ureB, Urease subunit beta (A8Z386; by sequence model); ureC, Urease subunit alpha (A8Z387; by sequence model)
- Staphylococcus aureus (strain USA300): ureC, Urease subunit alpha (Q2FEK3; by sequence model); ureB, Urease subunit beta (Q2FEK4; by sequence model); ureA, Urease subunit gamma (Q2FEK5; by sequence model)
- Staphylococcus aureus (strain bovine RF122 / ET3-1): ureC, Urease subunit alpha (Q2YYQ6; by sequence model); ureB, Urease subunit beta (Q2YYQ7; by sequence model); ureA, Urease subunit gamma (Q2YYQ8; by sequence model)
- Staphylococcus carnosus (strain TM300): ureA, Urease subunit gamma (B9DLX8; by sequence model); ureB, Urease subunit beta (B9DLX9; by sequence model); ureC, Urease subunit alpha (B9DLY0; by sequence model)
- Staphylococcus epidermidis (strain ATCC 12228 / FDA PCI 1200): ureC, Urease subunit alpha (Q8CNC9; by sequence model); ureB, Urease subunit beta (Q8CND0; by sequence model); ureA, Urease subunit gamma (Q8CND1; by sequence model)
- Staphylococcus epidermidis (strain ATCC 35984 / DSM 28319 / BCRC 17069 / CCUG 31568 / BM 3577 / RP62A): ureC, Urease subunit alpha (Q5HLW1; by sequence model); ureB, Urease subunit beta (Q5HLW2; by sequence model); ureA, Urease subunit gamma (Q5HLW3; by sequence model)
- Staphylococcus xylosus: ureC, Urease subunit alpha (P42873; by sequence model); ureB, Urease subunit beta (P42874; by sequence model); ureA, Urease subunit gamma (P42875; by sequence model)
- Streptococcus salivarius (strain 57.I): ureC, Urease subunit alpha (P50047; by sequence model); ureA, Urease subunit gamma (Q55053; by sequence model); ureB, Urease subunit beta (Q55054; by sequence model)
- Streptococcus thermophilus: ureA, Urease subunit gamma (Q83U21; by sequence model)
- Streptococcus thermophilus (strain ATCC BAA-250 / LMG 18311): ureC, Urease subunit alpha (Q5M607; by sequence model); ureB, Urease subunit beta (Q5M608; by sequence model); ureA, Urease subunit gamma (Q5M609; by sequence model)
- Streptococcus thermophilus (strain ATCC BAA-491 / LMD-9): ureC, Urease subunit alpha (Q03ME3; by sequence model); ureB, Urease subunit beta (Q03ME4; by sequence model); ureA, Urease subunit gamma (Q03ME5; by sequence model)
- Streptococcus thermophilus (strain CNRZ 1066): ureC, Urease subunit alpha (Q5M1G6; by sequence model); ureB, Urease subunit beta (Q5M1G7; by sequence model); ureA, Urease subunit gamma (Q5M1G8; by sequence model)
- Streptomyces avermitilis (strain ATCC 31267 / DSM 46492 / JCM 5070 / NBRC 14893 / NCIMB 12804 / NRRL 8165 / MA-4680): ureC2, Urease subunit alpha 2 (Q826R9; by sequence model); ureB, Urease subunit beta (Q826S0; by sequence model); ureA, Urease subunit gamma (Q826S1; by sequence model); ureAB, Urease subunit gamma/beta (Q82JN8; by sequence model); ureC1, Urease subunit alpha 1 (Q82JN9; by sequence model)
- Streptomyces coelicolor (strain ATCC BAA-471 / A3(2) / M145): ureAB, Urease subunit gamma/beta (O86507; by sequence model); ureC2, Urease subunit alpha 2 (O86508; by sequence model); ureA, Urease subunit gamma (Q9FCD1; by sequence model); ureB, Urease subunit beta (Q9FCD2; by sequence model); ureC1, Urease subunit alpha 1 (Q9FCD3; by sequence model)
- Streptomyces griseus subsp. griseus (strain JCM 4626 / CBS 651.72 / NBRC 13350 / KCC S-0626 / ISP 5235): ureA, Urease subunit gamma (B1W5G7; by sequence model); ureB, Urease subunit beta (B1W5G8; by sequence model)
- Stutzerimonas stutzeri (strain A1501) (Pseudomonas stutzeri): ureA, Urease subunit gamma (A4VQU9; by sequence model); ureB, Urease subunit beta (A4VQV0; by sequence model)
- Sulfurisphaera tokodaii (strain DSM 16993 / JCM 10545 / NBRC 100140 / 7) (Sulfolobus tokodaii): ureAB, Urease subunit gamma/beta (Q972V9; by sequence model); ureC, Urease subunit alpha (Q972W0; by sequence model)
- Synechococcus sp. (strain CC9311): ureC, Urease subunit alpha (Q0I656; by sequence model); ureB, Urease subunit beta (Q0I657; by sequence model); ureA, Urease subunit gamma (Q0I658; by sequence model)
- Synechococcus sp. (strain CC9605): ureC, Urease subunit alpha (Q3AGD0; by sequence model); ureB, Urease subunit beta (Q3AGD1; by sequence model); ureA, Urease subunit gamma (Q3AGD2; by sequence model)
- Synechococcus sp. (strain CC9902): ureC, Urease subunit alpha (Q3AVR1; by sequence model); ureB, Urease subunit beta (Q3AVR2; by sequence model); ureA, Urease subunit gamma (Q3AVR3; by sequence model)
- Synechococcus sp. (strain JA-2-3B'a(2-13)) (Cyanobacteria bacterium Yellowstone B-Prime): ureA, Urease subunit gamma (Q2JJ72; by sequence model); ureC, Urease subunit alpha (Q2JQ88; by sequence model)
- Synechococcus sp. (strain JA-3-3Ab) (Cyanobacteria bacterium Yellowstone A-Prime): ureC, Urease subunit alpha (Q2JWP0; by sequence model)
- Synechococcus sp. (strain RCC307): ureA, Urease subunit gamma (A5GWV5; by sequence model); ureB, Urease subunit beta (A5GWV6; by sequence model); ureC, Urease subunit alpha (A5GWV7; by sequence model)
- Synechocystis sp. (strain ATCC 27184 / PCC 6803 / Kazusa): ureC, Urease subunit alpha (P73061; by sequence model); ureA, Urease subunit gamma (P73796; by sequence model); ureB, Urease subunit beta (P74386; by sequence model)
- Teredinibacter turnerae (strain ATCC 39867 / T7901): ureC, Urease subunit alpha (C5BUN9; by sequence model); ureB, Urease subunit beta (C5BUP0; by sequence model); ureA, Urease subunit gamma (C6AR50; by sequence model)
- Thermosynechococcus vestitus (strain NIES-2133 / IAM M-273 / BP-1): ureA, Urease subunit gamma (Q8DK85; by sequence model); ureB, Urease subunit beta (Q8DLZ6; by sequence model); ureC, Urease subunit alpha (Q8DMV6; by sequence model)
- Thioalkalivibrio sulfidiphilus (strain HL-EbGR7): ureA, Urease subunit gamma (B8GQ24; by sequence model); ureB, Urease subunit beta (B8GQ25; by sequence model)
- Tolumonas auensis (strain DSM 9187 / NBRC 110442 / TA 4): ureC, Urease subunit alpha (C4LF63; by sequence model); ureB, Urease subunit beta (C4LF64; by sequence model); ureA, Urease subunit gamma (C4LF65; by sequence model)
- Trichodesmium erythraeum (strain IMS101): ureC, Urease subunit alpha (Q117Z3; by sequence model); ureB, Urease subunit beta (Q117Z8; by sequence model); ureA, Urease subunit gamma (Q117Z9; by sequence model)
- Trichormus variabilis (strain ATCC 29413 / PCC 7937) (Anabaena variabilis): ureA, Urease subunit gamma (Q3M709; by sequence model); ureB, Urease subunit beta (Q3M710; by sequence model); ureC, Urease subunit alpha (Q3M712; by sequence model)
- Ureaplasma parvum serovar 3 (strain ATCC 27815 / 27 / NCTC 11736): ureC, Urease subunit alpha (B1AJ73; by sequence model); ureB, Urease subunit beta (B1AJ74; by sequence model); ureA, Urease subunit gamma (B1AJ75; by sequence model)
- Ureaplasma parvum serovar 3 (strain ATCC 700970): ureC, Urease subunit alpha (P0C7K7; by sequence model); ureB, Urease subunit beta (P0C7K8; by sequence model); ureA, Urease subunit gamma (P0C7K9; by sequence model)
- Ureaplasma urealyticum (Ureaplasma urealyticum biotype 2): ureC, Urease subunit alpha (P0CB00; by sequence model); ureB, Urease subunit beta (P0CB01; by sequence model); ureA, Urease subunit gamma (P0CB02; by sequence model)
- Ureaplasma urealyticum serovar 10 (strain ATCC 33699 / Western): ureC, Urease subunit alpha (B5ZBS9; by sequence model); ureB, Urease subunit beta (B5ZBT0; by sequence model); ureA, Urease subunit gamma (B5ZBT1; by sequence model)
- Variovorax paradoxus (strain S110): ureA, Urease subunit gamma (C5CXZ7; by sequence model); ureB, Urease subunit beta (C5CXZ9; by sequence model); ureC, Urease subunit alpha (C5CY00; by sequence model)
- Verminephrobacter eiseniae (strain EF01-2): ureC, Urease subunit alpha (A1WIM3; by sequence model); ureB, Urease subunit beta (A1WIM4; by sequence model); ureA, Urease subunit gamma (A1WIM6; by sequence model)
- Vibrio parahaemolyticus: ureA, Urease subunit gamma (Q9FAS7; by sequence model)
- Yersinia aldovae: ureA, Urease subunit gamma (Q6UR86; by sequence model)
- Yersinia bercovieri: ureA, Urease subunit gamma (Q6UR78; by sequence model)
- Yersinia enterocolitica: ureC, Urease subunit alpha (P31494; by sequence model); ureB, Urease subunit beta (P31495; by sequence model); ureA, Urease subunit gamma (P31496; by sequence model)
- Yersinia enterocolitica serotype O:8 / biotype 1B (strain NCTC 13174 / 8081): ureA, Urease subunit gamma (A1JKD7; by sequence model); ureB, Urease subunit beta (A1JKD8; by sequence model); ureC, Urease subunit alpha (A1JKD9; by sequence model)
- Yersinia frederiksenii: ureA, Urease subunit gamma (Q6UR70; by sequence model)
- Yersinia intermedia: ureA, Urease subunit gamma (Q6UR62; by sequence model)
- Yersinia kristensenii: ureA, Urease subunit gamma (Q6UR53; by sequence model)
- Yersinia mollaretii: ureA, Urease subunit gamma (Q6UR44; by sequence model)
- Yersinia pestis: ureB, Urease subunit beta (P69990; by sequence model); ureA, Urease subunit gamma (P69994; by sequence model); ureC, Urease subunit alpha (Q9ZFR9; by sequence model)
- Yersinia pestis (strain Pestoides F): ureC, Urease subunit alpha (A4TL32; by sequence model); ureA, Urease subunit gamma (A4TL34; by sequence model)
- Yersinia pestis bv. Antiqua (strain Angola): ureC, Urease subunit alpha (A9R3V0; by sequence model)
- Yersinia pestis bv. Antiqua (strain Antiqua): ureC, Urease subunit alpha (Q1C5B3; by sequence model); ureA, Urease subunit gamma (Q1C5B5; by sequence model)
- Yersinia pestis bv. Antiqua (strain Nepal516): ureC, Urease subunit alpha (Q1CKJ9; by sequence model); ureA, Urease subunit gamma (Q1CKK1; by sequence model)
- Yersinia pseudotuberculosis serotype I (strain IP32953): ureC, Urease subunit alpha (P52313; by sequence model); ureB, Urease subunit beta (P69991; by sequence model); ureA, Urease subunit gamma (P69995; by sequence model)
- Yersinia pseudotuberculosis serotype IB (strain PB1/+): ureC, Urease subunit alpha (B2KAA4; by sequence model); ureA, Urease subunit gamma (B2KAA6; by sequence model)
- Yersinia pseudotuberculosis serotype O:1b (strain IP 31758): ureA, Urease subunit gamma (A7FFN0; by sequence model); ureB, Urease subunit beta (A7FFN1; by sequence model); ureC, Urease subunit alpha (A7FFN2; by sequence model)
- Yersinia pseudotuberculosis serotype O:3 (strain YPIII): ureA, Urease subunit gamma (B1JR69; by sequence model); ureC, Urease subunit alpha (B1JR71; by sequence model)
- Yersinia rohdei: ureA, Urease subunit gamma (Q6UR35; by sequence model)

Literature: PMID:30686345, PMID:769157, PMID:30094078, PMID:8042901
